Pathway figure: DNA-targeting drugs
Paper: New biochemical approaches for the treatment of glioblastoma. Laura A. Lindsey-Boltz, et al. J Biol Chem. 2025 Nov;301(11). PMC12569820, F1
Automatic matches of the figure's words to Homo sapiens gene names (unchecked): MGMT, MRC1, RASA1, RGS6, DECR1, GAD1, GAD2, IMPDH2, H1-0, H1-1, H1-2, H1-3, H1-4, H1-5, H1-6, H1-7, H1-8, H1-10, H2AB1, H2AJ, H2AZ2, H2AX, MACROH2A1, MACROH2A2, H2AZ1, H2AC1, H2AC6, H2AC7, H2AC12, H2AC14, H2AC21, H2AC20, H2AC25, H2BC1, H2BC3, H2BC5, H2BC9, H2BC11, H2BC12, H2BC13, H2BC14, H2BC15, H2BC17, H2BC18, H2BC19P, H2BC20P, H2BC21, H2BC26, H2BC12L, H2BW2, H2BW1, H3-4, H3-5, H4C7

Caption: DNA-targeting drugs.A and B, both temozolomide (TMZ) and KL-50 induce DNA damage that is repaired by methyl guanine DNA methyltransferase (MGMT). Unrepaired TMZ-induced DNA damage results in cell death because of a futile cycle of mismatch repair (MMR), whereas KL-50-induced damage forms deadly interstrand DNA crosslinks if not repaired within 8 h. C, gliocidin enters the NAD+ salvage pathway to become the NAD+ mimetic, gliocidin-adenine dinucleotide (GAD), which inhibits inosine monophosphate dehydrogenase 2 (IMPDH2), an enzyme essential for guanine synthesis, resulting in unbalanced nucleotide pools and death in replicating tumor cells. D, EdU causes unbalanced nucleotide pools by inhibiting thymidylate synthase and is also incorporated into replicating DNA and removed by nucleotide excision repair, creating a futile cycle of synthesis and repair. E, mutant isocitrate dehydrogenase (IDH) depletes NADPH, essential for pentose phosphate pathways, to generate D-2-hydoxyglutarate (2-HG) from α-ketoglutarate (α-KG). The 2-HG oncometabolite inhibits multiple enzymes, the consequences of which include hypermethylation of DNA and histones to promote cell proliferation and disruption of cell differentiation. Vorasidenib inhibits mutant IDH enzymes and significantly decreases the levels of 2-HG in tumor cells. EdU, 5-ethynyl-2'-deoxyuridine
